BUB1 mitotic checkpoint serine/threonine kinase
Class: enzyme
Family: Bub family
Genes: human BUB1; mouse Bub1; rat Bub1

Ligands:
- BAY-320 (inhibitor, inhibition, selective; pIC50 6.2; human; PMID 26885717)
- BAY-524 (inhibitor, inhibition, selective; pIC50 6.3; human; PMID 26885717)
- compound 2-1-1 [PMID: 24900824] (inhibitor, inhibition; pIC50 8.3; human; PMID 24900824)
- compound 2-13-1 [PMID: 24900824] (inhibitor, inhibition; pIC50 7.5; human; PMID 24900824)
- compound 2-3-1 [PMID: 24900824] (inhibitor, inhibition; pIC50 8.1; human; PMID 24900824)
- compound 2-3-2 [PMID: 24900824] (inhibitor, inhibition; pIC50 8.2; human; PMID 24900824)